Sodium- and chloride-dependent creatine transporter 1 (gene SLC6A8, UniProt O18875, BMDBP01896)

Organism: Bos taurus
Type: enzyme
General function: Involved in creatine:sodium symporter activity
Specific function: Required for the uptake of creatine. Plays an important role in supplying creatine to the brain via the blood-brain barrier (By similarity).

Associated metabolites
Creatine; Sodium